iAT_PLT_636: Pentose Phosphate Pathway
Organism: Homo sapiens
11 reactions and 11 genes.

- Alpha-D-Ribose 1-phosphate ⇌ Alpha-D-Ribose 5-phosphate in the cytosol. Phosphopentomutase (EC 5.4.2.7, 5.4.2.2), encoded by PGM1.
- Alpha-D-Ribose 5-phosphate + D-Xylulose 5-phosphate ⇌ Glyceraldehyde 3-phosphate + Sedoheptulose 7-phosphate in the cytosol. Transketolase (EC 2.2.1.1), encoded by TKT.
- D-Erythrose 4-phosphate + D-Xylulose 5-phosphate ⇌ D-Fructose 6-phosphate + Glyceraldehyde 3-phosphate in the cytosol. Transketolase (EC 2.2.1.1), encoded by TKT.
- Glyceraldehyde 3-phosphate + Sedoheptulose 7-phosphate ⇌ D-Erythrose 4-phosphate + D-Fructose 6-phosphate in the cytosol. Transaldolase (EC 2.2.1.2), encoded by TALDO1.
- Alpha-D-Ribose 5-phosphate ⇌ D-Ribulose 5-phosphate in the cytosol. Ribose-5-phosphate isomerase (EC 5.3.1.6), encoded by RPIA.
- ATP + Alpha-D-Ribose 5-phosphate ⇌ AMP + H+ + 5-Phospho-alpha-D-ribose 1-diphosphate in the cytosol. Phosphoribosylpyrophosphate synthetase (EC 2.7.6.1), encoded by PRPS2 or PRPS1L1 or PRPS1.
- D-Glucose 6-phosphate + NADP+ → 6-phospho-D-glucono-1,5-lactone + H+ + NADPH in the cytosol. Glucose 6-phosphate dehydrogenase (EC 1.1.1.363, 1.1.1.49), encoded by G6PD.
- 6-phospho-D-glucono-1,5-lactone + H2O → 6-Phospho-D-gluconate + H+ in the cytosol. 6-phosphogluconolactonase (EC 3.1.1.31), encoded by PGLS.
- 6-Phospho-D-gluconate + NADP+ → CO2 + NADPH + D-Ribulose 5-phosphate in the cytosol. Phosphogluconate dehydrogenase (EC 1.1.1.44, 1.1.1.351), encoded by PGD.
- ATP + Deoxyribose → 2-Deoxy-D-ribose 5-phosphate + ADP + H+ in the cytosol. Deoxyribokinase (EC 2.7.1.15), encoded by RBKS.
- 2-Deoxy-D-ribose 5-phosphate → Acetaldehyde + Glyceraldehyde 3-phosphate in the cytosol. Deoxyribose-phosphate aldolase (EC 4.1.2.4), no gene assigned.

Genes: TKT, TALDO1, PGM1, RPIA, PRPS2, PRPS1L1, PRPS1, PGLS, G6PD, RBKS, PGD